ceramide de novo biosynthesis
Source: HumanCyc, through Pathway Commons. Organism: Homo sapiens.
The pairs below are inferred automatically from reactions and complexes. Any citations are for those, not for the pair itself.

Network:
fumonisin B1(3-) affects CERS1 [PMID 1860857, 9872981].
CERS1 catalyses a step that precedes the step catalysed by DEGS1 [PMID 9188692, 9312549, 9355743, 9872981, 11937514, 16100120 and 13 more].
KDSR catalyses a step that precedes the step catalysed by CERS1 [PMID 9872981, 15328338, 16100120, 16793762, 18165233, 20502986 and 8 more].
Each of SPTLC1, SPTLC2, SPTLC3, SPTSSA catalyses a step that precedes the step catalysed by KDSR [PMID 9363775, 10722674, 15328338, 17023427, 17331073, 19416851 and 9 more].
acyl-CoA is consumed under control of CERS1 [PMID 9872981, 16100120, 16793762, 18165233, 20502986, 20919646 and 6 more].
N-acylsphinganine is consumed under control of DEGS1 [PMID 8449895, 9188692, 10722759, 10880336, 11937514].
L-serine zwitterion is consumed under control of SPTLC1, SPTLC2, SPTLC3, SPTSSA [PMID 9363775, 10722674, 17023427, 17331073, 19416851, 20182505 and 7 more].
palmitoyl-CoA(4-) is consumed under control of SPTLC1, SPTLC2, SPTLC3, SPTSSA [PMID 9363775].
sphinganine(1+) is consumed under control of CERS1 [PMID 9872981].
3-dehydrosphinganinium(1+) is consumed under control of KDSR [PMID 15328338].
acyl-CoA is used to produce N-acylsphinganine; coenzyme A(4-) [PMID 4721607, 8049197, 8186247, 8241273, 8407899, 9212163 and 65 more].
N-acylsphinganine is used to produce N-acylsphingosine [PMID 8449895, 9188692, 10722759, 10880336, 11937514].
L-serine zwitterion is used to produce coenzyme A(4-) [PMID 9363775, 10722674, 17023427, 17331073, 19416851, 20182505 and 7 more]; 3-dehydrosphinganinium(1+).
palmitoyl-CoA(4-) is used to produce coenzyme A(4-) [PMID 1634876, 1735445, 1988962, 2355017, 2661017, 2669958 and 69 more]; 3-dehydrosphinganinium(1+).
sphinganine(1+) is used to produce N-acylsphinganine, coenzyme A(4-).
3-dehydrosphinganinium(1+) is used to produce sphinganine(1+).
CERS1 controls production of N-acylsphinganine [PMID 9872981]; coenzyme A(4-) [PMID 9872981, 16100120, 16793762, 18165233, 20502986, 20919646 and 6 more].
DEGS1 controls production of N-acylsphingosine [PMID 8449895, 9188692, 10722759, 10880336, 11937514].
KDSR controls production of sphinganine(1+) [PMID 15328338].
Each of SPTLC1, SPTLC2, SPTLC3, SPTSSA controls production of coenzyme A(4-) [PMID 9363775, 10722674, 17023427, 17331073, 19416851, 20182505 and 7 more]; 3-dehydrosphinganinium(1+) [PMID 9363775].
acyl-CoA reacts with sphinganine(1+).
L-serine zwitterion reacts with palmitoyl-CoA(4-).
Found in complexes with one another: SPTLC1, SPTLC2, SPTSSA [PMID 14681455, 17023427, 17331073, 19416851, 33558761].
Found in complexes with one another: SPTLC1, SPTLC3, SPTSSA [PMID 14681455, 17023427, 17331073, 19416851, 19648650, 33558761].

Genes (7): CERS1, DEGS1, KDSR, SPTLC1, SPTLC2, SPTLC3, SPTSSA
Small molecules (9): 3-dehydrosphinganinium(1+); L-serine zwitterion; N-acylsphinganine; N-acylsphingosine; acyl-CoA; coenzyme A(4-); fumonisin B1(3-); palmitoyl-CoA(4-); sphinganine(1+)